cob(II)yrinic acid a,c-diamide reductase
KEGG ortholog K13786
Symbol: cobR
EC: 1.16.8.-

[Reactions catalysed]
2 Cob(II)yrinate a,c diamide + Reduced FMN <=> 2 Cob(I)yrinate a,c diamide + FMN + 2 H+ (R05218)

[Pathways]
Porphyrin metabolism (map00860)
Metabolic pathways (map01100)

[Cross-references]
COG: COG1853
GO: 0043784

[References]
Lawrence AD et al. Identification, characterization, and structure/function analysis of a corrin reductase involved in adenosylcobalamin biosynthesis. J Biol Chem 283:10813-21 (2008) PMID:18263579
